Thiamine diphosphate biosynthesis in Leptospira interrogans serogroup Icterohaemorrhagiae serovar copenhageni (strain Fiocruz L1-130)

Class: Cofactor biosynthesis

Member: Phosphomethylpyrimidine synthase, gene thiC (LIC_12679), UniProt Q72NZ8, EC 4.1.99.17
  5-amino-1-(5-phospho-beta-D-ribosyl)imidazole + S-adenosyl-L-methionine = 4-amino-2-methyl-5-(phosphooxymethyl)pyrimidine + CO + 5'-deoxyadenosine + formate + L-methionine + 3 H(+) [RHEA:24840]
  Cofactors: [4Fe-4S] cluster
  Function: Catalyzes the synthesis of the hydroxymethylpyrimidine phosphate (HMP-P) moiety of thiamine from aminoimidazole ribotide (AIR) in a radical S-adenosyl-L-methionine (SAM)-dependent reaction.
  Evidence for the pathway: by sequence model

Sub-pathway: 4-methyl-5-(2-phosphoethyl)-thiazole from 5-(2-hydroxyethyl)-4-methylthiazole
Step 1 of 1: Hydroxyethylthiazole kinase, gene thiM (LIC_10800), UniProt Q72U64, EC 2.7.1.50
  5-(2-hydroxyethyl)-4-methylthiazole + ATP = 4-methyl-5-(2-phosphooxyethyl)-thiazole + ADP + H(+) [RHEA:24212]
  Cofactors: Mg(2+)
  Function: Catalyzes the phosphorylation of the hydroxyl group of 4-methyl-5-beta-hydroxyethylthiazole (THZ).
  Evidence for the pathway: by sequence model
